Source: MiMeDB, the Microbial Metabolites Database

Reactions (main precursor => main product):
L-Arabitol => Hydrogen Ion; type: l-arabinitol 4-dehydrogenase; found in 1 microbe; source KEGG; VMH
L-Arabinose => L-Arabitol; enzyme: aldo-keto reductase family 1, member A1 (aldehyde reductase); type: arabinose reductase; source VMH

Subsystem: Pentose phosphate pathway